OR1E1 (olfactory receptor, family 1, subfamily E, member 1)
Signalling relations curated in SPIKE. Organism: Homo sapiens.

- Member of: Olfactory receptors-F1 (family)